sphingosine N-acyltransferase
Rhea reaction RHEA:23768

Enzyme classification: EC 2.3.1.24, sphingosine N-acyltransferase
Equation: sphing-4-enine + a fatty acyl-CoA = an N-acylsphing-4-enine + CoA + H(+)
Left side:
- sphing-4-enine [sphingosine(1+)]: CHEBI:57756; formula C18H38NO2, charge 1; SMILES CCCCCCCCCCCCC/C=C/[C@@H](O)[C@@H]([NH3+])CO
- a fatty acyl-CoA [fatty acyl-CoA(4−)]: CHEBI:77636; formula C22H31N7O17P3SR, charge -4; SMILES *C(=O)SCCNC(=O)CCNC(=O)[C@H](O)C(C)(C)COP(=O)([O-])OP(=O)([O-])OC[C@H]1O[C@@H](n2cnc3c(N)ncnc32)[C@H](O)[C@@H]1OP(=O)([O-])[O-]
Right side:
- an N-acylsphing-4-enine [N-acylsphingosine]: CHEBI:52639; formula C19H36NO3R, charge 0; SMILES [1*]C(=O)N[C@@H](CO)[C@H](O)/C=C/CCCCCCCCCCCCC
- CoA [coenzyme A(4−)]: CHEBI:57287; formula C21H32N7O16P3S, charge -4; SMILES CC(C)(COP(=O)([O-])OP(=O)([O-])OC[C@H]1O[C@@H](n2cnc3c(N)ncnc32)[C@H](O)[C@@H]1OP(=O)([O-])[O-])[C@@H](O)C(=O)NCCC(=O)NCCS
- H(+) [hydron]: CHEBI:15378; formula H, charge 1; SMILES [H+]
Reaction SMILES (left to right): CCCCCCCCCCCCC/C=C/[C@@H](O)[C@@H]([NH3+])CO.*C(=O)SCCNC(=O)CCNC(=O)[C@H](O)C(C)(C)COP(=O)([O-])OP(=O)([O-])OC[C@H]1O[C@@H](N2C=NC3=C2N=CN=C3N)[C@H](O)[C@@H]1OP(=O)([O-])[O-]>>[1*]C(=O)N[C@@H](CO)[C@H](O)/C=C/CCCCCCCCCCCCC.CC(C)(COP(=O)([O-])OP(=O)([O-])OC[C@H]1O[C@@H](N2C=NC3=C2N=CN=C3N)[C@H](O)[C@@H]1OP(=O)([O-])[O-])[C@@H](O)C(=O)NCCC(=O)NCCS.[H+]
Status: approved, chemically balanced.
Gene Ontology function: GO:0050291 sphingosine N-acyltransferase activity
Cross-references: MetaCyc SPHINGOSINE-N-ACYLTRANSFERASE-RXN; KEGG R01496
Specific form of: a sphingoid base + a fatty acyl-CoA = an N-acyl-sphingoid base + CoA + H(+) (RHEA:53424)
General form of 6 reaction(s):
- sphing-4-enine + hexadecanoyl-CoA = N-hexadecanoylsphing-4-enine + CoA + H(+) (RHEA:36687)
- sphing-4-enine + octadecanoyl-CoA = N-octadecanoylsphing-4-enine + CoA + H(+) (RHEA:36691)
- tetracosanoyl-CoA + sphing-4-enine = N-tetracosanoyl-sphing-4-enine + CoA + H(+) (RHEA:37115)
- tetracosenoyl-CoA + sphing-4-enine = N-(tetracosenoyl)-sphing-4-enine + CoA + H(+) (RHEA:37123)
- eicosanoyl-CoA + sphing-4-enine = N-eicosanoyl-sphing-4-enine + CoA + H(+) (RHEA:45284)
- (13Z)-docosenoyl-CoA + sphing-4-enine = N-(13Z-docosenoyl)-sphing-4-enine + CoA + H(+) (RHEA:64044)

Enzymes curated in Swiss-Prot (18 proteins, 5 organisms):
- Homo sapiens (Human): CERS1, Ceramide synthase 1 (P27544; physiological direction left-to-right; experimental; PMID:31916624); CERS6, Ceramide synthase 6 (Q6ZMG9; physiological direction left-to-right; experimental; PMID:31916624); CERS3, Ceramide synthase 3 (Q8IU89; physiological direction left-to-right; by similarity); CERS5, Ceramide synthase 5 (Q8N5B7; physiological direction left-to-right; experimental; PMID:31916624); CERS2, Ceramide synthase 2 (Q96G23; physiological direction left-to-right; experimental; PMID:20937905); CERS4, Ceramide synthase 4 (Q9HA82; physiological direction left-to-right; experimental; PMID:31916624)
- Mus musculus (Mouse): Cers1, Ceramide synthase 1 (P27545; physiological direction left-to-right; by similarity); Cers3, Ceramide synthase 3 (Q1A3B0; physiological direction left-to-right; experimental; PMID:16753040); Cers6, Ceramide synthase 6 (Q8C172; physiological direction left-to-right; by similarity); Cers2, Ceramide synthase 2 (Q924Z4; physiological direction left-to-right; experimental; PMID:23275342); Cers4, Ceramide synthase 4 (Q9D6J1; physiological direction left-to-right; experimental; PMID:12912983); Cers5, Ceramide synthase 5 (Q9D6K9; physiological direction left-to-right; experimental; PMID:12912983)
- Bos taurus (Bovine): CERS2, Ceramide synthase 2 (Q3ZBF8; physiological direction left-to-right; by similarity); CERS4, Ceramide synthase 4 (Q5E9R6; physiological direction left-to-right; by similarity)
- Saccharomyces cerevisiae (strain YJM789) (Baker's yeast): LAG1, Sphingosine N-acyltransferase LAG1 (A6ZSP9); LAC1, Sphingosine N-acyltransferase LAC1 (A6ZZV7)
- Schizosaccharomyces pombe (strain 972 / ATCC 24843) (Fission yeast): lac1, Sphingosine N-acyltransferase lac1 (O59735); lag1, Sphingosine N-acyltransferase lag1 (P78970)

Literature: PMID:19372430, PMID:16753040
